Fam3c, Hsf1 mouse PMID:28246289
GO-CAM causal activity model. Organism: Mus musculus.
Gene products: Fam3c, Hsf1

Activities in causal order:
1. activity of Fam3c [PMID 28246289]
   is causally upstream of or within response to glucose [PMID 28246289]
2. activity of Fam3c [PMID 28246289]
   is causally upstream of or within insulin metabolic process [PMID 28246289]
3. activity of Fam3c [PMID 28246289]
   is causally upstream of or within step 4 (gene expression) [PMID 28246289]
4. gene expression
   happens during: response to glucose [PMID 28246289]
5. activity of Hsf1 [PMID 28246289]
   is causally upstream of or within step 6 (phosphatidylinositol 3-kinase/protein kinase B signal transduction) [PMID 28246289]
6. phosphatidylinositol 3-kinase/protein kinase B signal transduction
   happens during: response to glucose [PMID 28246289]
7. activity of Hsf1 [PMID 28246289]
   is causally upstream of or within gene expression [PMID 28246289]